propionylcholine
Torpedo marmorata, Comparative Toxicogenomics Database, MeSH C009062

Propionylcholine affects the activity of protein:
- ACHE (PMID 3075)

Interactions in context:
- ACHE protein results in increased hydrolysis of propionylcholine (PMID 3075)
